MNXR178685: TRANS-RXNAVI-26389.ce

Reaction: an alcohol group [side 1] = an alcohol group [side 2]
Mass and charge balanced. Transport between compartments.
Compounds:
- an alcohol group (MNXM491474; seedM:cpd22250)

The same reaction in each source database:
- ModelSEED rxn29343 (TRANS-RXNAVI-26389.ce): an alcohol group [outside] = an alcohol group [inside]
